Multiple leptin signaling pathways
Leptin signaling. Hyeong-Kyu Park, et al. F1000Prime Rep. 2014;6:73. PMC4166933, F1

The binding of leptin to the long isoform of leptin receptor (LepRb) results in its dimerization, leading to the formation of the LepRb/Janus kinase 2 (JAK2) complex. The activated JAK2 phosphorylates itself and also Tyr985, Tyr1077, and Tyr1138 in LepRb. Signal transducer and activator of transcription (STAT) 3 and STAT5 bind to phospho-Tyr1138 and phospho-Tyr1077 in LepRb and are subsequently phosphorylated. Active STAT3 and STAT5 dimers then translocate to the nucleus and activate the transcription of their target genes, which mediate leptin's anorexigenic effect. Suppressor of cytokine signaling 3 (SOCS3), a target gene of STAT3, inhibits the JAK2/STAT3 pathway by interacting with phospho-Tyr985 or JAK2 and acting as a feedback inhibitor of leptin signaling. Protein tyrosine phosphatase 1B (PTP1B) also inhibits leptin signaling through dephosphorylation of JAK2. After JAK2 activation, SH2-containing protein tyrosine phosphatase 2 (SHP2) binds to phospho-Tyr985 in the LepRb and recruits the adaptor protein growth factor receptor-bound protein 2 (Grb2), leading to activation of the mitogen-activated protein kinase (MAPK) signaling cascade. Leptin activates MAPK independent of SHP2 and also regulates phosphatidylinositol 3 kinase (PI3K) signaling through insulin receptor substrate (IRS) phosphorylation. Forkhead box O1 (FoxO1), mammalian target of rapamycin (mTOR), and phosphodiesterase 3B (PDE3B) are important downstream targets of PI3K in the leptin signaling pathway. Leptin regulates feeding and metabolism through 5' adenosine monophosphate-activated protein kinase (AMPK) and acetyl-CoA carboxylase (ACC) in the brain and peripheral organs.

Text mining of the figure suggests these Homo sapiens genes: JAK2, SOCS3, PDE3B, GRB2, STAT3
